Pathway figure: Function of Chloroplasts in Plant Stress Responses
Paper: Function of Chloroplasts in Plant Stress Responses. Yun Song, et al. Int J Mol Sci. 2021 Dec;22(24):13464. PMC8705820, F1

Caption: An overview of the various mechanisms in chloroplast response to adverse stresses. Adverse environmental stresses cause perturbations and generate signals in chloroplasts that regulate chloroplast gene expression and protein remodeling. A series of cellular activities are then triggered to restore chloroplast homeostasis. Adverse conditions can affect the structure, function, and development of chloroplasts. Chloroplasts synthesize biologically active compounds and phytohormones to acclimate to stresses. Moreover, the chloroplast is able to communicate its status to the nucleus through retrograde signaling to regulate nuclear stress-responsive genes. The SAL1/PAP, MEcPP, and ROS pathways act as important components of the chloroplast retrograde signaling pathway. Dashed lines indicate postulated regulation. ROS, reactive oxygen species; EX1/2, executor 1/2; MEcPP, methylerythritol cyclodiphosphate; PAP, phosphonucleotide 3′-phosphoadenosine 5′-phosphate.
